A drug

Properties
- Formula: C14H18N4O3. C3H6O3
- Exact mass: 380.1696
- Mol weight: 380.40

Efficacy
- Antibacterial, Folic acid biosynthesis inhibitor

Targets
- dihydrofolate reductase

Pathways of the targets
- One carbon pool by folate (ko00670)
- Folate biosynthesis (ko00790)

Interactions
- CYP inhibition: CYP2C8

Class
- Antibacterial
- DG01581  Trimethoprim antibacterial
- Metabolizing enzyme inhibitor
- DG01641  CYP2C8 inhibitor

The drug described above: Trimethoprim lactate
KEGG drug D08644
Also called: Wellcoprim (TN)

Classification
- Anatomical Therapeutic Chemical (ATC) classification > J ANTIINFECTIVES FOR SYSTEMIC USE > J01 ANTIBACTERIALS FOR SYSTEMIC USE > J01E SULFONAMIDES AND TRIMETHOPRIM > J01EA Trimethoprim and derivatives > J01EA01 Trimethoprim
- Drug groups > Antibacterial > DG01581  Trimethoprim antibacterial > DG00595  Trimethoprim
- Drug groups > Metabolizing enzyme inhibitor > DG01641  CYP2C8 inhibitor > DG00595  Trimethoprim
- Antimicrobials > Antibacterials > Folic acid biosynthesis inhibitor > Trimethoprim
- Drug metabolizing enzymes and transporters [br08309.html] > Drug metabolizing enzymes

Comment
- ATC code: J01EA01
- Chemical structure group: DG00595
- Product (DG00595): D00145<US>
- Product (mixture): D11086<US>

Cross-references
- CAS: 23256-42-0
- PubChem: 96025327
- ChEBI: 201402
- LigandBox: D08644
- J-GLOBAL: J321.184C
